Source: MetaCyc pathway diagram

Processes:
1. an L-alanyl-[tRNAAla] + UDP-N-acetyl-α-D-muramoyl-L-alanyl-γ-D-glutamyl-L-lysyl-D-alanyl-D-alanine => H+ + UDP-N-acetyl-α-D-muramoyl-L-alanyl-γ-D-glutamyl-N6-(L-alanyl)-L-lysyl-D-alanyl-D-alanine + a tRNAAla
   catalysed by: MurM; FemX
2. an L-seryl-[tRNAser] + UDP-N-acetyl-α-D-muramoyl-L-alanyl-γ-D-glutamyl-N6-(L-alanyl)-L-lysyl-D-alanyl-D-alanine => UDP-N-acetylmuramoyl-L-alanyl-D-glutamyl-N6-(L-alanyl-L-seryl)-L-lysyl-D-alanyl-D-alanine + a tRNAser + H+

Pathway name: peptidoglycan cross-bridge biosynthesis IV (Weissella viridescens)

Identifier: PWY-6463
